Reaction: O2 + 3,3'-Dimethylbenzidine <-> 2 H2O + Oxidized donor (SABIO-RK)

Pseudomonas sp. LBC1: laccase (EC 1.10.3.2).
  3,3'-Dimethylbenzidine + O2 => H2O + Oxidized donor; cofactor Cu2+; pH 4; concentration(3,3'-Dimethylbenzidine) 0 to 0.0005 M, Km(3,3'-Dimethylbenzidine) 0.00025 M, kcat 0.04517 s^-1